Sesquithujene
KEGG compound C20178
Also called: (+)-Sesquithujene

## Properties
* Formula: C15H24
* Exact mass: 204.1878
* Mol weight: 204.35

## Reactions
* trans,trans-Farnesyl diphosphate <=> Sesquithujene + Diphosphate (R09902, EC 4.2.3.102)

## Cross-references
* PubChem: 163311921
* KNApSAcK: C00011967
